ILVBL: innate immunity interactions
Curated in InnateDB. Organism: Homo sapiens.

- ADRB2 interacts with ILVBL (physical association). coimmunoprecipitation, epithelial cell, embryonic kidney cell line, PMID 23798571; affinity chromatography technology, PMID 23798571